EC 1.1.3.9: galactose oxidase (BRENDA) (part 1 of 5)
Synonyms: AOd, At1g14430, At1g19900, At1g67290, At1g75620, At3g53950, At3g57620, At5g19580, beta-galactose oxidase, D-galactose oxidase, F5K20_250, FgrGalOx, galactose 6-oxidase, galactose oxidase, GalOx, GAO, GAOA, GAOX, GLOX1, Glox2, Glox3, GLOX4, GLOX5, GLOX6, GO, GOase, RUBY, RUBY PARTICLES IN MUCILAGE
MetaCyc pathways: 4-nitrotoluene degradation I; 5-hydroxymethylfurfural degradation
KEGG pathways: Galactose metabolism

Protein in Fusarium graminearum: 35 different enzyme producing isolates [Gasparotto 2006]; IMV-1060 [Kondakova 2007]; GAOA (P0CS93) [Rogers 2007, Rogers 2008, Anasontzis 2014, Mattey 2019, Li 2020, Johnson 2021]; studied in [Deacon 2011]; GAOA (P0CS93) (i.e. Gibberella zeae) [Mollerup 2016]; GAOA (P0CS93) (i.e. Gibberella zeae, formerly Dactylium dendroides) [Parikka 2015, Yin 2015]
Reaction and mechanism in Fusarium graminearum: D-galactose + O2 = D-galacto-hexodialdose + H2O2 (oxidative and reductive half-reactions in the enzymatic cycle of galactose oxidase during oxidation of the C-6 hydroxyl group of D-galactose to the corresponding aldehyde) [Parikka 2015]; D-galactose + O2 = D-galacto-hexodialdose + H2O2 (the first half-reaction involves proton transfer from O-6 of galactose to the axial tyrosine anion, hydrogen atom transfer (HAT) from C-6 of galactose to the tyrosine-cysteine radical cofactor and electron transfer from the carbohydrate to generate the aldehyde and Cu(I). To complete the catalytic cycle, the second half-reaction is proposed to involve inner-sphere electron transfer from Cu(I) to oxygen to yield superoxide, HAT from the phenolic hydroxyl group of the Tyr-Cys cofactor to the superoxide to produce metal-bound hydroperoxide and proton transfer from the axial tyrosine to hydroperoxide to produce hydrogen peroxide and the re-oxidized, active Cu(II)-radical state of the enzyme) [Yin 2015]
Natural substrates and products in Fusarium graminearum: D-galactose + O2 -> D-galacto-hexodialdose + H2O2 [Gasparotto 2006, Deacon 2011, Mollerup 2016, Anasontzis 2014, Parikka 2015, Yin 2015]
Substrates and products in Fusarium graminearum: dihydroxyacetone + O2 -> ? [Gasparotto 2006]; substrate specificity, no or poor activity with lactose, D-glucose, and guar gum, overview [Gasparotto 2006]; raffinose + O2 -> ? [Gasparotto 2006]; 2-methylene-1,3-propanediol + O2 -> ? [Rogers 2007]; D-galactose + O2 -> D-galacto-hexodialdose + H2O2 [Rogers 2007, Rogers 2008]; the enzyme shows broad primary alcohol substrate specificity [Deacon 2011]; galactoglucomannan + O2 -> ? [Mollerup 2016, Parikka 2015]; galactoxyloglucan + O2 -> ? [Mollerup 2016, Parikka 2015]; guar galactomannan + O2 -> ? [Mollerup 2016, Parikka 2015]; locust bean galactomannan + O2 -> ? [Mollerup 2016, Parikka 2015]; galactose oxidase (GaO) selectively oxidizes the primary hydroxyl of galactose to a carbonyl, facilitating targeted chemical derivatization of galactose-containing polysaccharides, leading to renewable polymers with tailored physical and chemical properties. The activity of wild-type GaO and GaO fusions is measured using the chromogenic ABTS (2,2'-azino-bis(3-ethylbenzothiazoline-6-sulphonic acid)) assay [Mollerup 2016]; 1-methyl-alpha-D-galactopyranoside + O2 -> ? + H2O2 (in the oxidations of methyl-alpha-D-galactopyranoside and methyl-beta-D-galactopyranoside, a dimeric product, a water elimination product, and an alpha,beta-unsaturated aldehyde occur among the mix of products. In the case of oxidized beta-galactose, the unsaturated aldehyde likely forms in the reaction) [Parikka 2015]; 1-methyl-beta-D-galactopyranoside + O2 -> ? + H2O2 (in the oxidations of methyl-alpha-D-galactopyranoside and methyl-beta-D-galactopyranoside, a dimeric product, a water elimination product, and an alpha,beta-unsaturated aldehyde occur among the mix of products. In the case of oxidized beta-galactose, the unsaturated aldehyde likely forms in the reaction) [Parikka 2015]; 2-deoxy-D-galactose + O2 -> ? [Parikka 2015]; corn arabinoxylan + O2 -> ? [Parikka 2015]; Helix pomatia galactomannan + O2 -> ? [Parikka 2015]; lactitol + O2 -> ? [Parikka 2015]; lactobionic acid + O2 -> ? [Parikka 2015]; lactose + O2 -> ? [Parikka 2015]; lactulose + O2 -> ? [Parikka 2015]; lactylamine + O2 -> ? [Parikka 2015]; larch arabinogalactan + O2 -> ? [Parikka 2015]; melibiose + O2 -> ? [Parikka 2015]; methyl beta-D-mannopyranoside + O2 -> ? [Parikka 2015]; galactose oxidase catalyzes the oxidation of primary alcohols to corresponding aldehydes with strict regioselectivity, and the selectivity is high for the galactose C-6 primary hydroxyl group. The catalytic reaction of GAO comprises oxidative and reductive half-reactions, using molecular oxygen as an electron acceptor and producing hydrogen peroxide. During these reactions, the enzyme alters between three different forms: an active, inactive, and fully reduced form. In the active form of GAO, the copper atom is at oxidation state +2 and the tyrosine is in a radical form. Reduction of the tyrosine radical generates the inactive form of GAO, which can be rescued by treating the inactive form with mild oxidants, such as, hexacyanoferrate (III), iridium (IV) chloride, molybdic cyanide, sodium periodate, potassium dichromate, or copper sulfate. Peroxidases can also enhance the action of GAO by oxidizing the inactive form to the active radical form. Formation of side products in the GAO-catalyzed oxidation, and oxidation of polysaccharides to aldehydes, overview. Aldehydes produced through GAO oxidation of mono- and oligosaccharides can be further oxidized to corresponding uronic acids. The formation of H2O2 in GAO-catalyzed oxidations has enabled substrate screening using ABTS [2,2'-azinobis(3-ethylbenzthiazolinesulfonic acid)]. In this case, H2O2, produced upon GAO oxidation of galactose or different galactose derivatives, is consumed by horseradish peroxidase during oxidization of ABTS, forming a chromogenic product readily monitored by spectrophotometric techniques. Product determination and identification by NMR spectroscopy or gas chromatography [Parikka 2015]
Substrates and products in Fusarium graminearum: N-acetyllactosamine + O2 -> ? [Parikka 2015]; raffinose + O2 -> 6''-aldehydoraffinose + 6''-carboxyraffinose + H2O2 + H2O [Parikka 2015, Yin 2015]; spruce galactoglucomannan + O2 -> ? [Parikka 2015]; tamarind galactoxyloglucan + O2 -> ? [Parikka 2015]; benzyl alcohol is also a substrate for the enzyme [Yin 2015]; xyloglucan + O2 -> ? + H2O2 [Yin 2015]; glycolamide + O2 -> ? + H2O2 [Mattey 2019]; N-glycolylneuraminic acid + O2 -> (2R,4S,5R,6R)-2,4-dihydroxy-5-(2-oxoacetamido)-6-[(1R,2R)-1,2,3-trihydroxypropyl]oxane-2-carboxylic acid + H2O2 (N-glycolylneuraminic acid can be selectively oxidized by an engineered variant of galactose oxidase without any reaction toward Neu5Ac. Neu5Gc is also oxidized when it is part of a typical animal oligosaccharide motif and when it is attached to a protein-linked N-glycan) [Mattey 2019]; (furan-2-yl)methanol + O2 -> furan-2-carbaldehyde + H2O2 [Johnson 2021]; 2-ethynylglycerol + O2 -> (2R)-2-ethynylglyceraldehyde + H2O2 [Johnson 2021]; 5-(hydroxymethyl)furan-2-carbaldehyde + O2 -> furan-2,5-dicarbaldehyde + H2O2 [Johnson 2021]
Cofactors in Fusarium graminearum: Cys-Tyr cofactor [Parikka 2015]; Cys-Tyr cofactor (an inactive, oxidized state of FgrGalOx, which contains a Cu(II) site and a 1-electron reduced Cys-Tyr cofactor, produce a low-temperature EPR spectrum, this inactive state can be activated under typical assay conditions) [Yin 2015]
Metals and ions in Fusarium graminearum: Cu2+ (copper-containing enzyme) [Gasparotto 2006]; copper (copper content: 1.2 mol of Cu per mol of wild-type enzyme, 0.96 mol of Cu per mol of mutant enzyme W290F, 1 mol Cu per mol of mutant enzyme W290G, 1.3 mol of Cu per mol of mutant enzyme W290H) [Rogers 2007]; Cu2+ [Rogers 2008]; Cu2+ (a copper oxidase) [Mollerup 2016]; addition of copper sulfate to shake-flask cultivations doubles mutant GaO-CBM29 activity, whereas enzyme production in a bioreactor system increases the yield of CBM29-GaO and GaO-CBM29 by more than 12times and 6times, respectively. Corresponding specific activities also increase by more than 20%. Addition of 0.5 mM copper (II) sulfate to reaction mixtures containing purified GaO, CBM29-GaO, and GaO-CBM29, or treatment with potassium ferricyanide, does not increase corresponding specific activities, confirming that the purified proteins are in the fully oxidized and active state [Mollerup 2016]; Cu2+ (a copper metalloenzyme, when fully reduced, the copper atom is at oxidation state +1 and can react with molecular oxygen to generate hydrogen peroxide) [Parikka 2015]; Cu2+ (essentially required, binding site structure, residues Cys228 and Tyr272 in FgrGalOx are linked via a thioether bond. An inactive, oxidized state of FgrGalOx, which contains a Cu(II) site and a 1-electron reduced Cys-Tyr cofactor, produce a low-temperature EPR spectrum, this inactive state can be activated under typical assay conditions) [Yin 2015]
Activators (+) in Fusarium graminearum: copper sulfate [Parikka 2015]; hexacyanoferrate (III) [Parikka 2015]; iridium (IV) chloride [Parikka 2015]; molybdic cyanide [Parikka 2015]; in the active form of GAO, the copper atom is at oxidation state +2 and the tyrosine is in a radical form. Reduction of the tyrosine radical generates the inactive form of GAO, which can be rescued by treating the inactive form with mild oxidants, such as, hexacyanoferrate (III), iridium (IV) chloride, molybdic cyanide, sodium periodate, potassium dichromate, or copper sulfate. Peroxidases can also enhance the action of GAO by oxidizing the inactive form to the active radical form [Parikka 2015]; potassium dichromate [Parikka 2015]; Sodium periodate [Parikka 2015]
Inhibitors (-) in Fusarium graminearum: EDTA (inhibits the formation of the thioether bond under anaerobic conditions (posttranslational modification)) [Rogers 2008]; H2O2 (high concentrations of hydrogen peroxide inactivate GAO, catalase can be added to the reaction mixture to degrade H2O2 and prolong GAO activity) [Parikka 2015]
KM in Fusarium graminearum: 29 mM for 2-methylene-1,3-propanediol (25°C, pH 7.0, mutant enzyme W290F) [Rogers 2007]; 45 mM for D-galactose (25°C, pH 7.0, mutant enzyme W290H) [Rogers 2007]; 57 mM for 2-methylene-1,3-propanediol (25°C, pH 7.0, wild-type enzyme) [Rogers 2007]; 82 mM for D-galactose (25°C, pH 7.0, wild-type enzyme) [Rogers 2007]; 1686 mM for D-galactose (25°C, pH 7.0, mutant enzyme W290G) [Rogers 2007]; 2950 mM for D-galactose (25°C, pH 7.0, mutant enzyme W290F) [Rogers 2007]; 0.0021 mM for D-galactose (pH 7.0, 25°C, mutant C383E) [Deacon 2011]; 0.0084 mM for D-galactose (pH 7.0, 25°C, mutant C383D) [Deacon 2011]; 0.03 mM for D-galactose (pH 7.0, 25°C, mutant C383H) [Deacon 2011]; 0.033 mM for D-galactose (pH 7.0, 25°C, mutant C383M) [Deacon 2011]; 0.034 mM for D-galactose (pH 7.0, 25°C, mutant C383S) [Deacon 2011]; 0.048 mM for D-galactose (pH 7.0, 25°C, mutant C383K) [Deacon 2011]; 0.054 mM for D-galactose (pH 7.0, 25°C, wild-type enzyme) [Deacon 2011]; 0.055 mM for D-galactose (pH 7.0, 25°C, mutant C383L) [Deacon 2011]; 0.06 mM for D-galactose (pH 7.0, 25°C, mutant C383W) [Deacon 2011]; 0.064 mM for D-galactose (pH 7.0, 25°C, mutant C383Q) [Deacon 2011]; 0.083 mM for D-galactose (pH 7.0, 25°C, mutant C383G) [Deacon 2011]; 0.13 mM for D-galactose (pH 7.0, 25°C, mutant C383F) [Deacon 2011]; 0.14 mM for D-galactose (pH 7.0, 25°C, mutant C383P) [Deacon 2011]; 0.16 mM for D-galactose (pH 7.0, 25°C, mutant C383A) [Deacon 2011]; 0.29 mM for D-galactose (pH 7.0, 25°C, mutant C383R) [Deacon 2011]; 0.39 mM for D-galactose (pH 7.0, 25°C, mutant C383N) [Deacon 2011]; 0.43 mM for D-galactose (pH 7.0, 25°C, mutant C383V) [Deacon 2011]; 0.51 mM for D-galactose (pH 7.0, 25°C, mutant C383I) [Deacon 2011]; 0.53 mM for D-galactose (pH 7.0, 25°C, mutant C383T) [Deacon 2011]; 0.008 mM for locust bean galactomannan (pH 7.0, 25°C, recombinant chimeric enzyme mutant GaO-CBM29) [Mollerup 2016]; 0.037 mM for guar galactomannan (pH 7.0, 25°C, recombinant chimeric enzyme mutant GaO-CBM29) [Mollerup 2016]; 0.07 mM for galactoxyloglucan (pH 7.0, 25°C, recombinant wild-type enzyme) [Mollerup 2016]; 0.074 mM for galactoglucomannan (pH 7.0, 25°C, recombinant chimeric enzyme mutant GaO-CBM29) [Mollerup 2016]; 0.076 mM for galactoxyloglucan (pH 7.0, 25°C, recombinant chimeric enzyme mutant GaO-CBM29) [Mollerup 2016]; 0.081 mM for guar galactomannan (pH 7.0, 25°C, recombinant chimeric enzyme mutant CBM29-GaO) [Mollerup 2016]; 0.084 mM for locust bean galactomannan (pH 7.0, 25°C, recombinant chimeric enzyme mutant CBM29-GaO) [Mollerup 2016]
KM in Fusarium graminearum: 0.13 mM for galactoglucomannan (pH 7.0, 25°C, recombinant chimeric enzyme mutant CBM29-GaO) [Mollerup 2016]; 0.14 mM for galactoxyloglucan (pH 7.0, 25°C, recombinant chimeric enzyme mutant CBM29-GaO) [Mollerup 2016]; 0.16 mM for galactoglucomannan (pH 7.0, 25°C, recombinant wild-type enzyme) [Mollerup 2016]; 0.19 mM for locust bean galactomannan (pH 7.0, 25°C, recombinant wild-type enzyme) [Mollerup 2016]; 0.22 mM for guar galactomannan (pH 7.0, 25°C, recombinant wild-type enzyme) [Mollerup 2016]; 42.4 mM for D-galactose (pH 7.0, 30°C, recombinant wild-type enzyme) [Mollerup 2016]; 56 mM for D-galactose (pH 7.0, 30°C, recombinant chimeric enzyme mutant CBM29-GaO) [Mollerup 2016]; 60.4 mM for D-galactose (pH 7.0, 30°C, recombinant chimeric enzyme mutant GaO-CBM29) [Mollerup 2016]
kcat in Fusarium graminearum: 0.24 s-1 for D-galactose (25°C, pH 7.0, mutant enzyme W290H) [Rogers 2007]; 1.66 s-1 for D-galactose (25°C, pH 7.0, mutant enzyme W290G) [Rogers 2007]; 166 s-1 for 2-methylene-1,3-propanediol (25°C, pH 7.0, mutant enzyme W290F) [Rogers 2007]; 283 s-1 for 2-methylene-1,3-propanediol (25°C, pH 7.0, wild-type enzyme) [Rogers 2007]; 371 s-1 for D-galactose (25°C, pH 7.0, mutant enzyme W290F) [Rogers 2007]; 503 s-1 for D-galactose (25°C, pH 7.0, wild-type enzyme) [Rogers 2007]; 0.011 s-1 for D-galactose (pH 7.0, 25°C, mutant C383W) [Deacon 2011]; 8.8 s-1 for D-galactose (pH 7.0, 25°C, mutant C383R) [Deacon 2011]; 170 s-1 for D-galactose (pH 7.0, 25°C, mutant C383Q) [Deacon 2011]; 190 s-1 for D-galactose (pH 7.0, 25°C, mutant C383F) [Deacon 2011]; 210 s-1 for D-galactose (pH 7.0, 25°C, mutant C383H) [Deacon 2011]; 260 s-1 for D-galactose (pH 7.0, 25°C, mutant C383I) [Deacon 2011]; 360 s-1 for D-galactose (pH 7.0, 25°C, mutant C383V) [Deacon 2011]; 410 s-1 for D-galactose (pH 7.0, 25°C, mutant C383N) [Deacon 2011]; 440 s-1 for D-galactose (pH 7.0, 25°C, mutant C383D) [Deacon 2011]; 450 s-1 for D-galactose (pH 7.0, 25°C, mutant C383L) [Deacon 2011]; 490 s-1 for D-galactose (pH 7.0, 25°C, mutant C383P) [Deacon 2011]; 510 s-1 for D-galactose (pH 7.0, 25°C, mutant C383M) [Deacon 2011]; 550 s-1 for D-galactose (pH 7.0, 25°C, mutant C383E) [Deacon 2011]; 1100 s-1 for D-galactose (pH 7.0, 25°C, wild-type enzyme) [Deacon 2011]; 1100 s-1 for D-galactose (pH 7.0, 25°C, mutant C383G) [Deacon 2011]; 1100 s-1 for D-galactose (pH 7.0, 25°C, mutant C383K) [Deacon 2011]; 1100 s-1 for D-galactose (pH 7.0, 25°C, mutant C383S) [Deacon 2011]; 1200 s-1 for D-galactose (pH 7.0, 25°C, mutant C383A) [Deacon 2011]; 3400 s-1 for D-galactose (pH 7.0, 25°C, mutant C383T) [Deacon 2011]; 3.25 s-1 for galactoglucomannan (pH 7.0, 25°C, recombinant wild-type enzyme) [Mollerup 2016]; 3.33 s-1 for galactoglucomannan (pH 7.0, 25°C, recombinant chimeric enzyme mutant GaO-CBM29) [Mollerup 2016]; 3.37 s-1 for locust bean galactomannan (pH 7.0, 25°C, recombinant chimeric enzyme mutant CBM29-GaO) [Mollerup 2016]; 3.57 s-1 for locust bean galactomannan (pH 7.0, 25°C, recombinant chimeric enzyme mutant GaO-CBM29) [Mollerup 2016]; 3.65 s-1 for galactoxyloglucan (pH 7.0, 25°C, recombinant chimeric enzyme mutant CBM29-GaO) [Mollerup 2016]; 3.68 s-1 for galactoxyloglucan (pH 7.0, 25°C, recombinant wild-type enzyme) [Mollerup 2016]; 3.98 s-1 for galactoglucomannan (pH 7.0, 25°C, recombinant chimeric enzyme mutant CBM29-GaO) [Mollerup 2016]
kcat in Fusarium graminearum: 4.3 s-1 for locust bean galactomannan (pH 7.0, 25°C, recombinant wild-type enzyme) [Mollerup 2016]; 4.57 s-1 for galactoxyloglucan (pH 7.0, 25°C, recombinant chimeric enzyme mutant GaO-CBM29) [Mollerup 2016]; 5.18 s-1 for guar galactomannan (pH 7.0, 25°C, recombinant wild-type enzyme) [Mollerup 2016]; 5.22 s-1 for guar galactomannan (pH 7.0, 25°C, recombinant chimeric enzyme mutant CBM29-GaO) [Mollerup 2016]; 6.7 s-1 for guar galactomannan (pH 7.0, 25°C, recombinant chimeric enzyme mutant GaO-CBM29) [Mollerup 2016]; 400 s-1 for D-galactose (pH 7.0, 30°C, recombinant wild-type enzyme) [Mollerup 2016]; 516.7 s-1 for D-galactose (pH 7.0, 30°C, recombinant chimeric enzyme mutant CBM29-GaO) [Mollerup 2016]; 600 s-1 for D-galactose (pH 7.0, 30°C, recombinant chimeric enzyme mutant GaO-CBM29) [Mollerup 2016]
kcat/KM in Fusarium graminearum: 0.00019 mM-1 s-1 for D-galactose (pH 7.0, 25°C, mutant C383W) [Deacon 2011]; 0.03 mM-1 s-1 for D-galactose (pH 7.0, 25°C, mutant C383R) [Deacon 2011]; 0.51 mM-1 s-1 for D-galactose (pH 7.0, 25°C, mutant C383I) [Deacon 2011]; 0.83 mM-1 s-1 for D-galactose (pH 7.0, 25°C, mutant C383V) [Deacon 2011]; 1.1 mM-1 s-1 for D-galactose (pH 7.0, 25°C, mutant C383N) [Deacon 2011]; 1.5 mM-1 s-1 for D-galactose (pH 7.0, 25°C, mutant C383F) [Deacon 2011]; 2.6 mM-1 s-1 for D-galactose (pH 7.0, 25°C, mutant C383Q) [Deacon 2011]; 3.5 mM-1 s-1 for D-galactose (pH 7.0, 25°C, mutant C383P) [Deacon 2011]; 5.2 mM-1 s-1 for D-galactose (pH 7.0, 25°C, mutant C383D) [Deacon 2011]; 6.4 mM-1 s-1 for D-galactose (pH 7.0, 25°C, mutant C383T) [Deacon 2011]; 7 mM-1 s-1 for D-galactose (pH 7.0, 25°C, mutant C383H) [Deacon 2011]; 7.7 mM-1 s-1 for D-galactose (pH 7.0, 25°C, mutant C383A) [Deacon 2011]; 8.2 mM-1 s-1 for D-galactose (pH 7.0, 25°C, mutant C383L) [Deacon 2011]; 14 mM-1 s-1 for D-galactose (pH 7.0, 25°C, mutant C383G) [Deacon 2011]; 15 mM-1 s-1 for D-galactose (pH 7.0, 25°C, mutant C383M) [Deacon 2011]; 20 mM-1 s-1 for D-galactose (pH 7.0, 25°C, wild-type enzyme) [Deacon 2011]; 23 mM-1 s-1 for D-galactose (pH 7.0, 25°C, mutant C383K) [Deacon 2011]; 26 mM-1 s-1 for D-galactose (pH 7.0, 25°C, mutant C383E) [Deacon 2011]; 32 mM-1 s-1 for D-galactose (pH 7.0, 25°C, mutant C383S) [Deacon 2011]; 9.23 mM-1 s-1 for D-galactose (pH 7.0, 30°C, recombinant chimeric enzyme mutant CBM29-GaO) [Mollerup 2016]; 9.43 mM-1 s-1 for D-galactose (pH 7.0, 30°C, recombinant wild-type enzyme) [Mollerup 2016]; 9.93 mM-1 s-1 for D-galactose (pH 7.0, 30°C, recombinant chimeric enzyme mutant GaO-CBM29) [Mollerup 2016]; 20.31 mM-1 s-1 for galactoglucomannan (pH 7.0, 25°C, recombinant wild-type enzyme) [Mollerup 2016]; 22.63 mM-1 s-1 for locust bean galactomannan (pH 7.0, 25°C, recombinant wild-type enzyme) [Mollerup 2016]; 23.02 mM-1 s-1 for galactoxyloglucan (pH 7.0, 25°C, recombinant wild-type enzyme) [Mollerup 2016]; 23.56 mM-1 s-1 for guar galactomannan (pH 7.0, 25°C, recombinant wild-type enzyme) [Mollerup 2016]; 26.07 mM-1 s-1 for galactoxyloglucan (pH 7.0, 25°C, recombinant chimeric enzyme mutant CBM29-GaO) [Mollerup 2016]; 30.64 mM-1 s-1 for galactoglucomannan (pH 7.0, 25°C, recombinant chimeric enzyme mutant CBM29-GaO) [Mollerup 2016]; 45.05 mM-1 s-1 for galactoglucomannan (pH 7.0, 25°C, recombinant chimeric enzyme mutant GaO-CBM29) [Mollerup 2016]; 60.09 mM-1 s-1 for galactoxyloglucan (pH 7.0, 25°C, recombinant chimeric enzyme mutant GaO-CBM29) [Mollerup 2016]
kcat/KM in Fusarium graminearum: 64.4 mM-1 s-1 for guar galactomannan (pH 7.0, 25°C, recombinant chimeric enzyme mutant CBM29-GaO) [Mollerup 2016]; 75.79 mM-1 s-1 for locust bean galactomannan (pH 7.0, 25°C, recombinant chimeric enzyme mutant CBM29-GaO) [Mollerup 2016]; 181.08 mM-1 s-1 for guar galactomannan (pH 7.0, 25°C, recombinant chimeric enzyme mutant GaO-CBM29) [Mollerup 2016]; 445.8 mM-1 s-1 for locust bean galactomannan (pH 7.0, 25°C, recombinant chimeric enzyme mutant GaO-CBM29) [Mollerup 2016]
Specific activity in Fusarium graminearum: enzyme activity in filtrates of the different isolates, overview [Gasparotto 2006]; 132-627 µmol/min/mg (purified recombinant enzyme expressed from Pichia pastoris under different conditions, overview. pH and temperature not specified in the publication) [Anasontzis 2014]
Function in Fusarium graminearum: influence of a family 29 carbohydrate binding module on the activity of galactose oxidase from Fusarium graminearum [Mollerup 2016]; evolution (galactose oxidases (GAOs) are classified as members of the auxiliary activity (AA) family AA5. This family includes copper radical oxidases and two subfamilies, AA5 1 and AA5 2, containing presently glyoxal oxidases and GAOs, respectively, which share similar tertiary structures and virtually identical active sites despite different catalytic specificities and low sequence similarity) [Parikka 2015]; malfunction (deletion of domain 1 completely abolishes the enzyme activity and is thus speculated to be important also for the correct folding of domain 2) [Parikka 2015]; three-dimensional structure of GAO: a shallow active site and exposed single copper complex that likely enables access to different galactose containing substrates. As the catalysis involves two electron-transfer reactions, the enzyme carries a second cofactor, which is a tyrosine free radical. This radical is stabilized through a unique thioether bond between tyrosine (Tyr272) and cysteine (Cys228). The Tyr-Cys bridge acts as the ligand to the copper atom forming a stable metalloradical complex. In addition to the copper binding site in the C-terminal catalytic domain (domain 2), GAO harbours a distinct galactose binding domain at the N-terminus of the protein (domain 1) [Parikka 2015]; evolution (the enzyme belongs to the the galactose 6-oxidase/glyoxal oxidase family of mononuclear copper-radical oxidases, auxiliary activity family 5, AA5, subfamily 2, AA5_2. Structure-function analysis and comparison to other structurally related but catalytically inactive members of the family, from Colletotrichum graminicola and Colletotrichum gloeosporioides, CgrAlcOx and CglAlcOx, reveals catalytic diversity in the galactose oxidase and glyoxal oxidase family, overview. All AA5 sequences known to date contain the key active site residues of FgrGalOx, namely, C228 and Y272) [Yin 2015]; the key active site residues of FgrGalOx, C228 and Y272, combine to form the unique crosslinked thioether-tyrosyl cofactor, and Y495, H496 and H581 that also coordinate to the copper ion. Another key active site is tryptophan W290in FgrGalOx. The N-terminal CBM32 domain binds galactosyl residues. Structure-function analysis of wild-type and mutant enzymes, overview [Yin 2015]
Localisation in Fusarium graminearum: extracellular (the enzyme is secreted) [Parikka 2015]
Source tissue in Fusarium graminearum: mycelium [Gasparotto 2006]
Post-translational modification in Fusarium graminearum: proteolytic modification (cleavage of a secretion signal sequence, copper-dependent cleavage of an N-terminal pro sequence) [Rogers 2008]; side-chain modification (copper-dependent formation of a C228-Y272 thioether bond, generation of the Y272 radical) [Rogers 2008]
Variants in Fusarium graminearum: W290F (kcat/KM for D-galactose is 49fold lower than wild-type value, kcat/Km for 2-methylene-1,3-propanediol is 1.2fold higher than wild-type value) [Rogers 2007]; W290G (kcat/KM for D-galactose is 6370fold lower than wild-type value) [Rogers 2007]; W290H (kcat/KM for D-galactose is 1180fold lower than wild-type value) [Rogers 2007]; C383A (site-directed mutagenesis, the mutant shows 39% of wild-typ enzyme activity) [Deacon 2011]; C383D (site-directed mutagenesis, the mutant shows 26% of wild-typ enzyme activity) [Deacon 2011]; C383E (site-directed mutagenesis, the mutant shows 130% of wild-typ enzyme activity) [Deacon 2011]; C383F (site-directed mutagenesis, the mutant shows 8% of wild-typ enzyme activity) [Deacon 2011]; C383G (site-directed mutagenesis, the mutant shows 70% of wild-typ enzyme activity) [Deacon 2011]; C383H (site-directed mutagenesis, the mutant shows 35% of wild-typ enzyme activity) [Deacon 2011]; C383I (site-directed mutagenesis, the mutant shows 3% of wild-typ enzyme activity) [Deacon 2011]; C383K (site-directed mutagenesis, the mutant shows 115% of wild-typ enzyme activity) [Deacon 2011]; C383L (site-directed mutagenesis, the mutant shows 41% of wild-typ enzyme activity) [Deacon 2011]; C383M (site-directed mutagenesis, the mutant shows 75% of wild-typ enzyme activity) [Deacon 2011]; C383N (site-directed mutagenesis, the mutant shows 6% of wild-typ enzyme activity) [Deacon 2011]; C383P (site-directed mutagenesis, the mutant shows 18% of wild-typ enzyme activity) [Deacon 2011]; C383Q (site-directed mutagenesis, the mutant shows 13% of wild-typ enzyme activity) [Deacon 2011]; C383R (site-directed mutagenesis, the mutant shows 0.2% of wild-typ enzyme activity) [Deacon 2011]; C383S (site-directed mutagenesis, the mutant shows 160% of wild-typ enzyme activity) [Deacon 2011]; C383T (site-directed mutagenesis, the mutant shows 32% of wild-typ enzyme activity) [Deacon 2011]; C383V (site-directed mutagenesis, the mutant shows 4% of wild-typ enzyme activity) [Deacon 2011]; C383W (site-directed mutagenesis, the mutant shows 0.001% of wild-typ enzyme activity) [Deacon 2011]; C383Y (site-directed mutagenesis, the mutant cannt be isolated) [Deacon 2011]; G195E (site-directed mutagenesis, the mutant shows altered substrate specificity compared to the wild-type enzyme) [Deacon 2011]; M70V (site-directed mutagenesis, the mutant shows altered substrate specificity compared to the wild-type enzyme) [Deacon 2011]; introduction of silent mutations within codons 2-7 of the mature enzyme coding sequence to enhance enzyme translation and have combined these with other expression-enhancing mutations [Deacon 2011]
Variants in Fusarium graminearum: N535D (site-directed mutagenesis, the mutant shows altered substrate specificity compared to the wild-type enzyme) [Deacon 2011]; V494A (site-directed mutagenesis, the mutant shows altered substrate specificity compared to the wild-type enzyme) [Deacon 2011]; a family 29 glucomannan binding module, CBM29-1-2, from Piromyces equi is separately linked to the N- and C-termini of GaO, effects on enzyme activity and binding of GaO towards various polysaccharides. The chimeric enzyme mutants demonstrate enhanced binding to galactomannan, galactoglucomannan and galactoxyloglucan compared to the wild-type enzyme. The position of the CBM29 fusion affects the enzyme function. Particularly, C-terminal fusion leads to greatest increases in galactomannan binding and catalytic efficiency, where relative to wild-type GaO, kcat/Km values increases by 7.5 and 19.8times on guar galactomannan and locust bean galactomannan, respectively. The fusion of CBM29 also induces oligomerization of GaOCBM29. Removing CBM32 from wild-type GaO leads to complete loss in enzyme activity, and substituting the native CBM32 for CBM29-1-2 does not regain GaO function [Mollerup 2016]; engineering galactose oxidase for enhanced expression and altered specificity, properties of GAO mutant variants, overview [Parikka 2015]; W290F (structure PDB ID 2EIC, comparison to the wild-type enzyme. The activity of Trp290 mutants of FgrGalOx show a dramatic loss of oxidative capacity compared to wild-type, which is correlated to significantly higher Km values for the natural substrate galactose with the FgrGalOx W290G/F mutants, presumably because of the loss of a hydrogen-bonding interaction between W290 and a remote hydroxyl group of the substrate. Trp290 in FgrGalOx is implicated in stabilizing the radical form of the Cys-Tyr cofactor, although substitution with either Phe or Gly also stabilizes the tyrosine radical with retention of catalytic activity, while other substitutions were detrimental to the enzyme) [Yin 2015]; W290G (the activity of Trp290 mutants of FgrGalOx show a dramatic loss of oxidative capacity compared to wild-type, which is correlated to significantly higher Km values for the natural substrate galactose with the FgrGalOx W290G/F mutants, presumably because of the loss of a hydrogen-bonding interaction between W290 and a remote hydroxyl group of the substrate. Trp290 in FgrGalOx is implicated in stabilizing the radical form of the Cys-Tyr cofactor, although substitution with either Phe or Gly also stabilizes the tyrosine radical with retention of catalytic activity, while other substitutions were detrimental to the enzyme) [Yin 2015]
Variants in Fusarium graminearum: genetic incorporation of 3,5-dichlorotyrosine (Cl2-Tyr) and 3,5-difluorotyrosine (F2-Tyr) to replace Tyr272 in the GAOV variant (i.e. A3.E7) optimized for expression through directed evolution. The proteins with an unnatural tyrosine residue are catalytically competent [Li 2020]
Subunits in Fusarium graminearum: monomer (1 * 65000-68000) [Parikka 2015]; the enzyme contains two domains, one is the N-terminal CBM32 domain, tertiary structure comparison [Yin 2015]
Molecular weight in Fusarium graminearum: 68500 Da (recombinant galactose oxidase without the pro sequence, SDS-PAGE) [Rogers 2008]
pH optimum in Fusarium graminearum: 7-7.5 (dependent on the strain) [Gasparotto 2006]; 7 (assay at) [Deacon 2011, Mollerup 2016]; two ionizable groups involved in catalysis with basic pH optima [Yin 2015]; 8 (assay at) [Yin 2015]
pH range in Fusarium graminearum: 5.5-9 [Gasparotto 2006]
Temperature optimum in Fusarium graminearum: 40 °C [Gasparotto 2006]; 25 °C (assay at) [Deacon 2011]; 25 °C (galactose-containing polysaccharides oxidation assay at) [Mollerup 2016]; 30 °C (galactose oxidation assay at) [Mollerup 2016]; 23 °C (assay at) [Yin 2015]
Temperature range in Fusarium graminearum: 30-60 °C (50% of maximal activity at 60°C) [Gasparotto 2006]
pH stability in Fusarium graminearum: 5.5 (inactivation) [Gasparotto 2006]; 7-7.5 (most stable at) [Gasparotto 2006]
Thermal stability in Fusarium graminearum: 30-60 °C (30 min, stable) [Gasparotto 2006]; 70 °C (30 min, complete inactivation) [Gasparotto 2006]
Crystal structure in Fusarium graminearum: crystals of W290F and W290G are grown from protein as isolated, using hanging drop vapor diffusion from 1 to 2 M (NH4)2SO4 and 0.1 M sodium acetate at pH 4.0-5.0. To prepare the azide complex, wild-type galactose oxidase is dialyzed into 50 mM PIPES (pH 7.0) for 2 h, before addition of 20 mM sodium iethyl dithiocarbamate (DDC). The copper chelator DDC promotes the formation of orthorhombic crystals, which have more favorable crystal packing for substrate soaking experiments. The copper-free protein is crystallized in 13.5% PEG 8000, 200 mM calcium acetate, and 100 mM MES (pH 6.3) [Rogers 2007]; sitting drop method. 2-5 mg/ml of enzyme mixed with equal volume of well solution. Crystals are soaked in oxygen-free Cu2+ solutions [Rogers 2008]; wild-type enzyme and W290F mutant enzyme crystal structure analysis, PDB IDs 2EIE and 2EIC, respectively [Yin 2015]; crystal structures of the GAOV Cl2-Tyr272, and F2-Tyr272 incorporated variants at 1.48, 1.23, and 1.80 A resolution, respectively. Only one halogen atom remains in the cofactor. The structurally defined catalytic center with genetic unnatural tyrosine substitution is in the radical containing form as in the wild-type, i.e., Cu(II)-(Cl-Tyr radical-Cys) or Cu(II)-(F-Tyr radical-Cys). Thus an C-F/C-Cl bond cleavage is mediated by a mononuclear copper center [Li 2020]
Cloning in Fusarium graminearum: recombinant expression of galactose oxidase without the pro sequence. Reaction with excess Cu2+ leads to formation of the C228-Y272 thioether bond both under aerobic and anaerobic conditions, the formation of the Y272 radical occures solely under aerobic conditions (posttranslational modifications) [Rogers 2008]; functional expression of wild-type and mutant enzymes in Escherichia coli strain BL21 Star (DE3) cytoplasm, best in strain BL21 Star (DE3) at 25°C, induction for 4-6 h is optimal [Deacon 2011]; gene gao, recombinant expression of wild-type enzyme and chimeric enzyme mutants GaO-CBM29 and CBM29-GaO in Pichia pastoris strain KM71H [Mollerup 2016]; recombinant expression of C-terminally His-tagged enzyme in Pichia pastoris Mut+ strain PCE, under regulation of the AOX1 promoter, low exponential methanol feeding leads to 1.5fold higher volumetric productivity compared to high exponential feeding rates, culture condition and methanol feeding optimization, overview [Anasontzis 2014]; gene gao, recombinant expression in in Aspergillus nidulans, Pichia pastoris, and Escherichia coli [Parikka 2015]; gene GAOA, phylogenetic tree [Yin 2015]
Purification in Fusarium graminearum: purification of recombinant galactose oxidase under strict copper-free conditions [Rogers 2008]; recombinant wild-type enzyme and chimeric enzyme mutants GaO-CBM29 and CBM29-GaO from Pichia pastoris strain KM71H by nickel affinity and hydrophobic interaction chromatography or vice-versa, follwed by dialysis and anion exchange chromatography [Mollerup 2016]

References:
[Gasparotto 2006] Gasparotto, E.P.; Abrao, S.C.; Inagaki, S.Y.; Tessmann, D.J.; Kemmelmeier, C.; Tessmann, I.P. Production and characterization of galactose oxidase produced by four isolates of Fusarium graminearum (2006), Braz. Arch. Biol. Technol., 49, 557-564.
[Kondakova 2007] Kondakova, L.; Yanishpolskii, V.; Tertykh, V.; Buglova, T. Galactose oxidase immobilized on silica in an analytical determination of galactose-containing carbohydrates (2007), Anal. Sci., 23, 97-101.
[Rogers 2007] Rogers, M.S.; Tyler, E.M.; Akyumani, N.; Kurtis, C.R.; Spooner, R.K.; Deacon, S.E.; Tamber, S.; Firbank, S.J.; Mahmoud, K.; Knowles, P.F.; Phillips, S.E.; McPherson, M.J.; Dooley, D.M. The stacking tryptophan of galactose oxidase: a second-coordination sphere residue that has profound effects on tyrosyl radical behavior and enzyme catalysis (2007), Biochemistry, 46, 4606-4618.
[Rogers 2008] Rogers, M.S.; Hurtado-Guerrero, R.; Firbank, S.J.; Halcrow, M.A.; Dooley, D.M.; Phillips, S.E.; Knowles, P.F.; McPherson, M.J. Cross-link formation of the cysteine 228-tyrosine 272 catalytic cofactor of galactose oxidase does not require dioxygen (2008), Biochemistry, 47, 10428-10439.
[Deacon 2011] Deacon, S.E.; McPherson, M.J. Enhanced expression and purification of fungal galactose oxidase in Escherichia coli and use for analysis of a saturation mutagenesis library (2011), ChemBioChem, 12, 593-601.
[Mollerup 2016] Mollerup, F.; Parikka, K.; Vuong, T.V.; Tenkanen, M.; Master, E. Influence of a family 29 carbohydrate binding module on the activity of galactose oxidase from Fusarium graminearum (2016), Biochim. Biophys. Acta, 1860, 354-362 .
[Anasontzis 2014] Anasontzis, G.E.; Salazar Pena, M.; Spadiut, O.; Brumer, H.; Olsson, L. Effects of temperature and glycerol and methanol-feeding profiles on the production of recombinant galactose oxidase in Pichia pastoris (2014), Biotechnol. Prog., 30, 728-735 .
[Parikka 2015] Parikka, K.; Master, E.; Tenkanen, M. Oxidation with galactose oxidase multifunctional enzymatic catalysis (2015), J. Mol. Catal. B, 120, 47-59 .
[Yin 2015] Yin, D.T.; Urresti, S.; Lafond, M.; Johnston, E.M.; Derikvand, F.; Ciano, L.; Berrin, J.G.; Henrissat, B.; Walton, P.H.; Davies, G.J.; Brumer, H. Structure-function characterization reveals new catalytic diversity in the galactose oxidase and glyoxal oxidase family (2015), Nat. Commun., 6, 10197 .
[Mattey 2019] Mattey, A.; Birmingham, W.; Both, P.; Kress, N.; Huang, K.; Van Munster, J.; Bulmer, G.; Parmeggiani, F.; Voglmeir, J.; Martinez, J.; Turner, N.; Flitsch, S. Selective oxidation of N-glycolylneuraminic acid using an engineered galactose oxidase variant (2019), ACS Catal., 9, 8208-8212 .
[Li 2020] Li, J.; Davis, I.; Griffith, W.P.; Liu, A. Formation of monofluorinated radical cofactor in galactose oxidase through copper-mediated C-F bond scission (2020), J. Am. Chem. Soc., 142, 18753-18757 .
[Johnson 2021] Johnson, H.C.; Zhang, S.; Fryszkowska, A.; Ruccolo, S.; Robaire, S.A.; Klapars, A.; Patel, N.R.; Whittaker, A.M.; Huffman, M.A.; Strotman, N.A. Biocatalytic oxidation of alcohols using galactose oxidase and a manganese(III) activator for the synthesis of islatravir (2021), Org. Biomol. Chem., 19, 1620-1625 .